Organism: Lawsonia intracellularis (strain PHE/MN1-00)

Sub-pathway: CMP-3-deoxy-D-manno-octulosonate from 3-deoxy-D-manno-octulosonate and CTP
Step 1 of 1: 3-deoxy-manno-octulosonate cytidylyltransferase, gene kdsB (LI0989), UniProt Q1MPN4, EC 2.7.7.38
  3-deoxy-alpha-D-manno-oct-2-ulosonate + CTP = CMP-3-deoxy-beta-D-manno-octulosonate + diphosphate [RHEA:23448]
  Location: Cytoplasm
  Function: Activates KDO (a required 8-carbon sugar) for incorporation into bacterial lipopolysaccharide in Gram-negative bacteria.
  Evidence for the pathway: by sequence model

Pathway: CMP-3-deoxy-D-manno-octulosonate biosynthesis (nucleotide-sugar biosynthesis) in Lawsonia intracellularis (strain PHE/MN1-00).
